SynGO synapse annotation of Prkar1b
Organism: Mus musculus
Type: Gene Ontology causal activity model
Rationale: The authors used synaptosomes derived from vGlut-Venus knockin mice to enrich for glutamatergic presynaptic terminals. Mass spectrometry was performed to detect protein content, which identified PKA RI beta. Although this method favors the detection of presynaptic proteins, postsynaptic or extrasynaptic localization of RI beta cannot be excluded with this method.. Experimental description: Our S-synaptosome preparation was adapted from two previously published protocols (Hebb & Whittaker, 1958; Huttner et al, 1983). Briefly, forebrains of one or two mice were homogenized in 4 ml of ice-cold homogenization buffer (0.32 M Sucrose, 4 mM HEPES pH 7.4, 1 μM PMSF, 1 μg/ml Aprotinin, 1 μg/ml Leupeptin) using a 5-ml glass-Teflon homogenizer with 12 gentle strokes.
Gene products: Prkar1b

Annotated activities:
1. activity of Prkar1b [cell fractionation, mass spectrometry: PMID 24413018]
   occurs in: synapse (part of glutamatergic synapse (part of forebrain)) [PMID 24413018]